# ZKSCAN5 (zinc finger with KRAB and SCAN domains 5)

Organism: Homo sapiens
Source: CollecTRI2
Regulator class: DNA-binding transcription factor
Content: signed links from curated resources and from text mining of abstracts (ExTRI2); counts in brackets are statements of an increase or a decrease

Activated targets (1):
- VEGFC (vascular endothelial growth factor C): ExTRI2 (2 up, 0 down); PMID 35600335
